Pathway figure: Therapeutic Mechanism and Key Alkaloids of Uncaria rhynchophylla in Alzheimer’s Disease From the Perspective of Pathophysiological Processes
Paper: Therapeutic Mechanism and Key Alkaloids of Uncaria rhynchophylla in Alzheimer’s Disease From the Perspective of Pathophysiological Processes. Peng Zeng, et al. Front Pharmacol. 2021;12:806984. PMC8715940, F6
Candidate Homo sapiens genes, from OCR of the figure and alias matching: TNF, CDK5R1, BAD, NOS2, CAMK2D, CHRM3, CTSK, ERN1, MAP3K5, NOS1, CAPN1, CSNK2A1, PTGS2, PIK3CD, PSEN1, CTSL, PIK3CA, CASP3, GSK3B, CTSC, GRIN2B, BIRC2, MTOR, PSEN2, IKBKB, JUN, EIF2AK3, CHUK, PDPK1

Caption: KEGG pathway enrichment analysis of UR targets associated with Aβ, tau pathology and Alzheimer disease pathway. (A) The top 20 KEGG pathways are presented in the bubble chart. X-axis, rich factor; bubble size, the number of targets enriched; bubble color, p value. (B,C) PPI network construction for targets involved in pathways of neurodegeneration-multiple diseases (hsa05022) and apoptosis (hsa04210). The darker the color, the higher the degree. The thickness of the edges represents the combined score.
